Pathway figure: GAlpha-cAMP/PKA pathway positively regulates pigmentation, chaetoglobosin A biosynthesis and sexual development in Chaetomium globosum
Paper: Gα-cAMP/PKA pathway positively regulates pigmentation, chaetoglobosin A biosynthesis and sexual development in Chaetomium globosum. Yang Hu, et al. PLoS One. 2018;13(4):e0195553. PMC5898716, Fig 7
Automatic matches of the figure's words to Homo sapiens gene names (unchecked): PRKACB, PRKACG, PRKAR1B, PRKACA, TCFL5, PRKAR1A, PRKAR2B, NMUR1, PRKAR2A

Caption: . Suggested schematic on the regulatory network responsible for ChA and melanin biosynthesis of C. globosum.
